SEPTIN7: pathway-derived functional interactions
Reactome functional interaction network. Organism: Homo sapiens.

SEPTIN7 acts on [catalysis] CDC42EP2, CDC42EP3, CDC42EP5.
SEPTIN7 is acted on by [expression control] YY1.
SEPTIN7 is functionally linked, without direction, to [same complex, shared input] MAPK6, MAPKAPK5.